A compound

Properties
- Formula: C38H56O4
- Exact mass: 576.4179
- Mol weight: 576.8488

Name of this compound: 2-Hexaprenyl-3-methyl-5-hydroxy-6-methoxy-1,4-benzoquinone
KEGG compound C05805

Cross-references
- PubChem: 8100
- ChEBI: 28753
- 3DMET: B00847
- NIKKAJI: J2.068.755J
